The Plant Plasmodesmata (PPD) Family (TC 1.I.2)

Transporter Classification Database family. Class 1: Channels/Pores; subclass 1.I: Membrane-bounded Channels.

Plasmodesmata in plants are functionally like gap junctions in animals, allowing the passage of small molecules of less than 1000 Da between cells by forming transcytoplasmic bridges that span the cell walls. Transport of hormones, growth factors, proteins and protein nucleic acid complexes has also been documented. Plant viruses such as tobacco mosaic virus (TMV) parasitize the plasmodesmata for the transport of their own nucleoproteins between cells. For this purpose they may modify the channels so as to increase its diameter. TMV synthesizes a 30kDa 'movement' protein, P30, that functions as a chaperone protein to bind and unfold the TMV RNA and target it through the plasmodesmata. P30 is believed to increase the size exclusion limit of the plasmodesmata. The structure, function and biogenesis of the plasmodesmata have been reviewed by Maule, 2008. Benitez-Alfonzo et al. (2010; 2011) discuss the structure and function of these channels and the ways in which viruses bring about functional changes that allow macromolecular trafficking to occur. (see also Amari et al., 2010)

Plasmodesmata (Pds) mediate symplastic communication between neighbouring cells. Pds provide the potential for the exchange of informational molecules acting as conduits for a range of transcription factors [4], small RNAs [[5•] and [6•]], and pathogenic [[7] and [8]] and non-pathogenic RNAs. They regulate the loading of physiologically and developmentally important molecules into the phloem. They allow transfer of small molecules and macromolecules between cells of different species, such as betweeen host and parasitic plants (Leblanc et al. 2012; Kim et al. 2014).

Pds formed during cytokinesis are plasma membrane (PM)-lined pores that bridge the cell wall and a central axial element of appressed endoplasmic reticulum (ER) (called the desmotubule). The indentification of plasmodesmal proteins is discussed by Faulkner et al. (2011) and Benitez-Alfonso and Maule (2011).

To date, about 30 proteins have been described as having some association with Pds. Using a viral movement protein (MP) as a substrate, a Pd-located kinase (PAPK) with the potential to phosphorylate MP and other non-cell-autonomous proteins (NCAPs) was identified [16]. These include reversibly glycosylated polypeptide (RGP), heat shock cognate 70 proteins, a β-1,3-glucanase and proteins similar to RNA-binding proteins, including the DEAD box RNA helicase eIF4A [17]. Class 1 RGPs associate with Arabidopsis Pds [18].

A new family of eight Pd transmembrane receptor-like proteins are type-1 membrane proteins, called Pd-located proteins 1 (PDLP1). They comprise an apoplastic receptor-like domain, a single transmembrane domain and a short C-terminal cytoplasmic tail. They influence Pd trafficking. A further family of Pd proteins are small (22 kDa) proteins with a callose-binding domain and a C-terminal unstructured arm GPI-anchored into the PM. Located at the neck region of Pds, these are positioned for interaction with callose deposited in the wall. The existence in Pds of β-1,3-glucanases and this callose-binding protein support the importance of callose in Pd control [[14] and [23]].

Finally, there are a number of increased size exclusion limit (ise) mutants [24]. ISE2 encodes a DEVH box RNA helicase involved in posttranscriptional gene silencing. ise2 mutants show altered Pd structure (increased branching), and seedling growth and developmental phenotypes. ISE2 may affect Pd structure through regulation of RNA metabolism and consequent gene expression.

Cellular components and proteins localised to plasmodesmata

Component

Function/Comment

Actin

Cytoskeletal component of Pds. Possibly used to traffic molecules through the pore, and/or to control the SEL.

Actin regulating proteins (Arp3 homologues)

Suggestion that Pds may act as actin-filament organising centres, or that Arp proteins are involved in Pd regulation

Acid phosphatase

Function unknown but possibly involved in callose synthesis

At-4/1

Protein interacting with Tomato spotted wilt virus movement protein. 4/1 proteins show similarities to myosin-, kinesin- and ankaryn-like proteins.

ATPase

Provision of energy at the Pd pore. Specific function unknown.

Callose

Used to seal Pds during wounding or pathogen attack. May also control the SEL.

Calreticulin

A calcium-sequestering protein that may regulate Ca²+ levels and help control the SEL

Centrin

A calcium-binding cytoskeletal protein that may control the SEL

Connexin-like proteins

A number of proteins have either been found in cell-wall extracts or inferred by cross-reaction with connexin antibodies. Most convincingly shown by Yahalom et al. (1991), but other studies have failed to provide clear localisation data, and one putative connexion later proved to be a protein-kinase-like protein

Eukaryotic inititation factor 4A

Identified from Chara corallina

β-1,3-Glucanase

Identified from Chara corallina and Arabidopsis. In the latter, shown to target as a GFP fusion to Pds. Knock-out mutant plants showed reduced GFP diffusion through Pds.

Heat shock cognate 70

Identified from Chara corallina and homologous to HSc70 from Nicotiana and shown to carry a Pd trafficking signal.

Myosin

A motor protein that may be used to traffic molecules through the pore, or may link the desmotubule to the plasma membrane. Could be used to control the SEL. A unique plant myosin (myosin VIII) has been localised to, and may be specialised for, Pds

Pectin

A component of the cell wall that is enriched around Pds

Pectin methylesterase (PME)

An enzyme involved in pectin de-esterification, it interacts with viral movement proteins and has been hypothesised to act as a Pd receptor protein

Peroxidase

Function unknown

Plasmodesmata located protein 1 (PDLP1)

A family of type I membrane receptor-like proteins targeted solely to Pds and with the property of changing reciprocally trafficking of GFP following altered expression. PDLP1 also carries a 21 amino acid signal sufficient for targeting proteins to Pds via the Golgi-ER secretory pathway.

PRms

A pathogenesis-related protein that both localises to, and moves through, Pds. Function unknown, but may only transiently reside in Pds

Protein kinases

Involved in the phosphorylation or viral movement proteins, and possibly endogenous trafficking proteins. May be used for protein phosphorylation signalling and control of the SEL.

Reversibly Glycosylated polypeptide (Class 1) - C1RGP

A 41 kDa protein identified from maize and Arabidopsis and shown to target Pds as GFP fusion. Usually associated with the Golgi apparatus, the function of these proteins is not known.

RNA binding proteins

Identified from Chara corallina

RTM1 protein

A protein that restricts the entry of Tobacco etch virus in the phloem. May only transiently reside in Pds

Ubiquitin

May be involved in the turnover of Pd proteins, or the removal of Pds

Vesicle trafficking proteins

May be involved in delivery of exogenous structural or cargo proteins to Pds, and may be hijacked by viral movement protein to gain transport to the pore. May also be involved in transport through the pore on the plasma membrane

WD40 repeat-containing protein

Function unknown, but likely to be involved in protein-protein interactions, so may be a docking or receptor protein

α-amylase

Function at Pds unknown

26- and 27-kDa proteins

Functions unknown, but PAP27 cross-reacts with a connexin32 antibody (see above)

45-kDa protein

Function unknown

5'-nucleotidase

Function unknown

Maize root proteins

Antibodies JIM64 and JIM67 raised against two unknown proteins label Pds. Their functions are unknown